EC 2.7.11.11: cAMP-dependent protein kinase (BRENDA) (part 9 of 9)

Protein in Saccharomyces cerevisiae Y258: studied in [Budovskaya 2005]
Natural substrates and products in Saccharomyces cerevisiae Y258: ATP + autophagy-related protein kinase Atg1 -> ADP + phosphorylated autophagy-related protein kinase Atg1 (initiating the degradative pathway, PKA regulates the association of Atg1 with the preautophagosomal structure PAS, overview) [Budovskaya 2005]
Substrates and products in Saccharomyces cerevisiae Y258: ATP + autophagy-related protein kinase Atg1 -> ADP + phosphorylated autophagy-related protein kinase Atg1 (phosphorylation at Ser508 and Ser515) [Budovskaya 2005]; potential substrate identification by an evolutionary proteomics approach, overview [Budovskaya 2005]

Protein in Fusarium graminearum / Fusarium verticillioides: studied in [Guo 2016]
Names used in Fusarium graminearum / Fusarium verticillioides: cPKA (catalytic subunit) [Guo 2016]; PKA [Guo 2016]; protein kinase A [Guo 2016]

Protein in Escherichia coli: studied in [Bouchet 2014]
Natural substrates and products in Escherichia coli: ATP + MOS1 protein -> ADP + phosphorylated MOS1 protein [Bouchet 2014]
Names used in Escherichia coli: cAMP-dependent protein kinase [Bouchet 2014]; PKA [Bouchet 2014]

Protein in Drosophila melanogaster: Pka-C1 (P12370) [Adams 2000, Foster 1988, Kalderon 1988]
Cofactors in Drosophila melanogaster: cAMP (dependent on) [Adams 2000, Foster 1988, Kalderon 1988]
Names used in Drosophila melanogaster: cAMP-dependent protein kinase catalytic subunit [Adams 2000, Foster 1988, Kalderon 1988]

Protein in Paramecium primaurelia: O00843 [Meyer 1997]
Cofactors in Paramecium primaurelia: cAMP (dependent on) [Meyer 1997]
Names used in Paramecium primaurelia: cAMP-dependent protein kinase [Meyer 1997]

Protein in Ascaris suum: CAPK (P49673) [Jung 1995]
Cofactors in Ascaris suum: cAMP (dependent on) [Jung 1995]
Names used in Ascaris suum: cAMP-dependent protein kinase catalytic subunit [Jung 1995]

Protein in Mus musculus C57BL/6: C57/BL6 mice [Ren 2006]
Natural substrates and products in Mus musculus C57BL/6: ATP + cAMP-responsive element binding protein -> ADP + phosphorylated cAMP-responsive element binding protein (the enzyme as well as GABAB receptors are involved in induction of cAMP-responsive element binding protein phosphorylation in hippocampus by gamma-hydroxybutyrate, overview) [Ren 2006]
Substrates and products in Mus musculus C57BL/6: ATP + cAMP-responsive element binding protein -> ADP + phosphorylated cAMP-responsive element binding protein (i.e. CREB) [Ren 2006]

Protein in Mus musculus BALB/c: studied in [Papa 2010]
Natural substrates and products in Mus musculus BALB/c: ATP + CREB protein -> ADP + CREB phosphoprotein [Papa 2010]; ATP + NDUFS4 subunit of complex I -> ADP + phosphorylated NDUFS4 subunit of complex I (complex I is the NADH-ubiquinone oxidoreductase, E.C 1.6.5.3) [Papa 2010]

Protein in Mus musculus FVB/N: FVB/N mice [Scholten 2007]
Natural substrates and products in Mus musculus FVB/N: the enzyme is involved in cyclic nucleotide signaling, overview, individually phosphorylated PKA-R isozymes are differentially targeted to distinct cellular compartments by AKAP-isozymes, providing a multifaceted platform for the kinase [Scholten 2007]

Protein in Rattus norvegicus Sprague-Dawley: studied in [Tu 2012]
Natural substrates and products in Rattus norvegicus Sprague-Dawley: ATP + [cystic fibrosis transmembrane conductance regulator protein] -> ADP + [cystic fibrosis transmembrane conductance regulator phosphoprotein] [Tu 2012]

Protein in Saccharomyces cerevisiae W303-1A: studied in [Gancedo 2015]
Natural substrates and products in Saccharomyces cerevisiae W303-1A: ATP + a protein -> ADP + phosphorylated protein [Gancedo 2015]

Protein in Trypanosoma equiperdum TeAp-N/D1: TEOVI_000160300 (A0A068EPY7) [Calabokis 2016]
Natural substrates and products in Trypanosoma equiperdum TeAp-N/D1: ATP + a protein -> ADP + phosphorylated protein [Calabokis 2016]

Protein in Fusarium graminearum PH-1: studied in [Guo 2016]

References:
[Adams 2000] Adams, M.D.; Celniker, S.E.; Holt, R.A.; Evans, C.A.; Gocayne, J.D.; et al. The genome sequence of Drosophila melanogaster (2000), Science, 287, 2185-2195.
[Meyer 1997] Meyer, E.; Butler, A.; Dubrana, K.; Duharcourt, S.; Caron, F. Sequence-specific epigenetic effects of the maternal somatic genome on developmental rearrangements of the zygotic genome in Paramecium primaurelia (1997), Mol. Cell. Biol., 17, 3589-3599.
[Foster 1988] Foster, J.L.; Higgins, G.C.; Jackson, F.R. Cloning, sequence, and expression of the Drosophila cAMP-dependent protein kinase catalytic subunit gene (1988), J. Biol. Chem., 263, 1676-1681.
[Kalderon 1988] Kalderon, D.; Rubin, G.M. Isolation and characterization of Drosophila cAMP-dependent protein kinase genes (1988), Genes Dev., 2, 1539-1556.
[Jung 1995] Jung, S.; Hoffmann, R.; Rodriguez, P.H.; Mutzel, R.; Hofer, H.W. The catalytic subunit of cAMP-dependent protein kinase from Ascaris suum. The cloning and structure of a novel subtype of protein kinase A (1995), Eur. J. Biochem., 232, 111-117.
[Budovskaya 2005] Budovskaya, Y.V.; Stephan, J.S.; Deminoff, S.J.; Herman, P.K. An evolutionary proteomics approach identifies substrates of the cAMP-dependent protein kinase (2005), Proc. Natl. Acad. Sci. USA, 102, 13933-13938.
[Scholten 2007] Scholten, A.; van Veen, T.A.; Vos, M.A.; Heck, A.J. Diversity of cAMP-dependent protein kinase isoforms and their anchoring proteins in mouse ventricular tissue (2007), J. Proteome Res., 6, 1705-1717.
[Ren 2006] Ren, X.; Mody, I. gamma-Hydroxybutyrate induces cyclic AMP-responsive element-binding protein phosphorylation in mouse hippocampus: An involvement of GABAB receptors and cAMP-dependent protein kinase activation (2006), Neuroscience, 141, 269-275.
[Papa 2010] Papa, S.; Scacco, S.; De Rasmo, D.; Signorile, A.; Papa, F.; Panelli, D.; Nicastro, A.; Scaringi, R.; Santeramo, A.; Roca, E.; Trentadue, R.; Larizza, M. cAMP-dependent protein kinase regulates post-translational processing and expression of complex I subunits in mammalian cells (2010), Biochim. Biophys. Acta, 1797, 649-658.
[Tu 2012] Tu, J.; Lu, L.; Cai, W.; Ballard, H.J. cAMP/protein kinase A activates cystic fibrosis transmembrane conductance regulator for ATP release from rat skeletal muscle during low pH or contractions (2012), PLoS ONE, 7, e50157.
[Gancedo 2015] Gancedo, J.M.; Flores, C.L.; Gancedo, C. The repressor Rgt1 and the cAMP-dependent protein kinases control the expression of the SUC2 gene in Saccharomyces cerevisiae (2015), Biochim. Biophys. Acta, 1850, 1362-1367.
[Calabokis 2016] Calabokis, M.; Gonzalez, Y.; Merchan, A.; Escalona, J.L.; Araujo, N.A.; Sanz-Rodriguez, C.E.; Cywiak, C.; Spencer, L.M.; Martinez, J.C.; Bubis, J. Immunological identification of a cAMP-dependent protein kinase regulatory subunit-like protein from the Trypanosoma equiperdum TeAp-N/D1 isolate (2016), J. Immunoassay Immunochem., 37, 485-514.
[Guo 2016] Guo, L.; Breakspear, A.; Zhao, G.; Gao, L.; Kistler, H.C.; Xu, J.R.; Ma, L.J. Conservation and divergence of the cyclic adenosine monophosphate-protein kinase A (cAMP-PKA) pathway in two plant-pathogenic fungi: Fusarium graminearum and F. verticillioides (2016), Mol. Plant Pathol., 17, 196-209.
[Bouchet 2014] Bouchet, N.; Jaillet, J.; Gabant, G.; Brillet, B.; Briseno-Roa, L.; Cadene, M.; Auge-Gouillou, C. cAMP protein kinase phosphorylates the Mos1 transposase and regulates its activity: evidences from mass spectrometry and biochemical analyses (2014), Nucleic Acids Res., 42, 1117-1128.